PathWhiz transport with no transporter recorded (Bos taurus)

PE(20:2(11Z,14Z)/20:4(5Z,8Z,11Z,14Z)): Endoplasmic Reticulum Membrane => Mitochondrial membrane
PC(20:2(11Z,14Z)/20:4(5Z,8Z,11Z,14Z)): Endoplasmic Reticulum Membrane <=> Mitochondrial membrane
PE(20:2(11Z,14Z)/20:4(8Z,11Z,14Z,17Z)): Mitochondrial Inner Membrane => Mitochondrial membrane
PE(20:2(11Z,14Z)/20:4(8Z,11Z,14Z,17Z)): Endoplasmic Reticulum Membrane => Mitochondrial membrane
PC(20:2(11Z,14Z)/20:4(8Z,11Z,14Z,17Z)): Endoplasmic Reticulum Membrane <=> Mitochondrial membrane
PE(20:2(11Z,14Z)/20:5(5Z,8Z,11Z,14Z,17Z)): Mitochondrial Inner Membrane => Mitochondrial membrane
PE(20:2(11Z,14Z)/20:5(5Z,8Z,11Z,14Z,17Z)): Endoplasmic Reticulum Membrane => Mitochondrial membrane
PC(20:2(11Z,14Z)/20:5(5Z,8Z,11Z,14Z,17Z)): Endoplasmic Reticulum Membrane <=> Mitochondrial membrane
PE(20:2(11Z,14Z)/22:0): Mitochondrial Inner Membrane => Mitochondrial membrane
PE(20:2(11Z,14Z)/22:0): Endoplasmic Reticulum Membrane => Mitochondrial membrane
PC(20:2(11Z,14Z)/22:0): Endoplasmic Reticulum Membrane <=> Mitochondrial membrane
PE(20:2(11Z,14Z)/22:1(13Z)): Mitochondrial Inner Membrane => Mitochondrial membrane
PE(20:2(11Z,14Z)/22:1(13Z)): Endoplasmic Reticulum Membrane => Mitochondrial membrane
PC(20:2(11Z,14Z)/22:1(13Z)): Endoplasmic Reticulum Membrane <=> Mitochondrial membrane
PE(20:2(11Z,14Z)/22:2(13Z,16Z)): Mitochondrial Inner Membrane => Mitochondrial membrane
PE(20:2(11Z,14Z)/22:2(13Z,16Z)): Endoplasmic Reticulum Membrane => Mitochondrial membrane
PC(20:2(11Z,14Z)/22:2(13Z,16Z)): Endoplasmic Reticulum Membrane <=> Mitochondrial membrane
PE(20:2(11Z,14Z)/22:4(7Z,10Z,13Z,16Z)): Mitochondrial Inner Membrane => Mitochondrial membrane
PE(20:2(11Z,14Z)/22:4(7Z,10Z,13Z,16Z)): Endoplasmic Reticulum Membrane => Mitochondrial membrane
PC(20:2(11Z,14Z)/22:4(7Z,10Z,13Z,16Z)): Endoplasmic Reticulum Membrane <=> Mitochondrial membrane
PE(20:2(11Z,14Z)/22:5(4Z,7Z,10Z,13Z,16Z)): Mitochondrial Inner Membrane => Mitochondrial membrane
PE(20:2(11Z,14Z)/22:5(4Z,7Z,10Z,13Z,16Z)): Endoplasmic Reticulum Membrane => Mitochondrial membrane
PC(20:2(11Z,14Z)/22:5(4Z,7Z,10Z,13Z,16Z)): Endoplasmic Reticulum Membrane <=> Mitochondrial membrane
PE(20:2(11Z,14Z)/22:5(7Z,10Z,13Z,16Z,19Z)): Mitochondrial Inner Membrane => Mitochondrial membrane
PE(20:2(11Z,14Z)/22:5(7Z,10Z,13Z,16Z,19Z)): Endoplasmic Reticulum Membrane => Mitochondrial membrane
PC(20:2(11Z,14Z)/22:5(7Z,10Z,13Z,16Z,19Z)): Endoplasmic Reticulum Membrane <=> Mitochondrial membrane
PE(20:2(11Z,14Z)/22:6(4Z,7Z,10Z,13Z,16Z,19Z)): Mitochondrial Inner Membrane => Mitochondrial membrane
PE(20:2(11Z,14Z)/22:6(4Z,7Z,10Z,13Z,16Z,19Z)): Endoplasmic Reticulum Membrane => Mitochondrial membrane
PC(20:2(11Z,14Z)/22:6(4Z,7Z,10Z,13Z,16Z,19Z)): Endoplasmic Reticulum Membrane <=> Mitochondrial membrane
PE(20:2(11Z,14Z)/24:0): Mitochondrial Inner Membrane => Mitochondrial membrane
PE(20:2(11Z,14Z)/24:0): Endoplasmic Reticulum Membrane => Mitochondrial membrane
PC(20:2(11Z,14Z)/24:0): Endoplasmic Reticulum Membrane <=> Mitochondrial membrane
PE(20:2(11Z,14Z)/24:1(15Z)): Mitochondrial Inner Membrane => Mitochondrial membrane
PE(20:2(11Z,14Z)/24:1(15Z)): Endoplasmic Reticulum Membrane => Mitochondrial membrane
PC(20:2(11Z,14Z)/24:1(15Z)): Endoplasmic Reticulum Membrane <=> Mitochondrial membrane
PE(20:3(5Z,8Z,11Z)/20:3(5Z,8Z,11Z)): Mitochondrial Inner Membrane => Mitochondrial membrane
PE(20:3(5Z,8Z,11Z)/20:3(5Z,8Z,11Z)): Endoplasmic Reticulum Membrane => Mitochondrial membrane
PC(20:3(5Z,8Z,11Z)/20:3(5Z,8Z,11Z)): Endoplasmic Reticulum Membrane <=> Mitochondrial membrane
PE(20:3(5Z,8Z,11Z)/20:3(8Z,11Z,14Z)): Mitochondrial Inner Membrane => Mitochondrial membrane
PE(20:3(5Z,8Z,11Z)/20:3(8Z,11Z,14Z)): Endoplasmic Reticulum Membrane => Mitochondrial membrane
PC(20:3(5Z,8Z,11Z)/20:3(8Z,11Z,14Z)): Endoplasmic Reticulum Membrane <=> Mitochondrial membrane
PE(20:3(5Z,8Z,11Z)/20:4(5Z,8Z,11Z,14Z)): Mitochondrial Inner Membrane => Mitochondrial membrane
PE(20:3(5Z,8Z,11Z)/20:4(5Z,8Z,11Z,14Z)): Endoplasmic Reticulum Membrane => Mitochondrial membrane
PC(20:3(5Z,8Z,11Z)/20:4(5Z,8Z,11Z,14Z)): Endoplasmic Reticulum Membrane <=> Mitochondrial membrane
PE(20:3(5Z,8Z,11Z)/20:4(8Z,11Z,14Z,17Z)): Mitochondrial Inner Membrane => Mitochondrial membrane
PE(20:3(5Z,8Z,11Z)/20:4(8Z,11Z,14Z,17Z)): Endoplasmic Reticulum Membrane => Mitochondrial membrane
PC(20:3(5Z,8Z,11Z)/20:4(8Z,11Z,14Z,17Z)): Endoplasmic Reticulum Membrane <=> Mitochondrial membrane
PE(20:3(5Z,8Z,11Z)/20:5(5Z,8Z,11Z,14Z,17Z)): Mitochondrial Inner Membrane => Mitochondrial membrane
PE(20:3(5Z,8Z,11Z)/20:5(5Z,8Z,11Z,14Z,17Z)): Endoplasmic Reticulum Membrane => Mitochondrial membrane
PC(20:3(5Z,8Z,11Z)/20:5(5Z,8Z,11Z,14Z,17Z)): Endoplasmic Reticulum Membrane <=> Mitochondrial membrane
PE(20:3(5Z,8Z,11Z)/22:0): Mitochondrial Inner Membrane => Mitochondrial membrane
PE(20:3(5Z,8Z,11Z)/22:0): Endoplasmic Reticulum Membrane => Mitochondrial membrane
PC(20:3(5Z,8Z,11Z)/22:0): Endoplasmic Reticulum Membrane <=> Mitochondrial membrane
PE(20:3(5Z,8Z,11Z)/22:1(13Z)): Mitochondrial Inner Membrane => Mitochondrial membrane
PE(20:3(5Z,8Z,11Z)/22:1(13Z)): Endoplasmic Reticulum Membrane => Mitochondrial membrane
PC(20:3(5Z,8Z,11Z)/22:1(13Z)): Endoplasmic Reticulum Membrane <=> Mitochondrial membrane
PE(20:3(5Z,8Z,11Z)/22:2(13Z,16Z)): Mitochondrial Inner Membrane => Mitochondrial membrane
PE(20:3(5Z,8Z,11Z)/22:2(13Z,16Z)): Endoplasmic Reticulum Membrane => Mitochondrial membrane
PC(20:3(5Z,8Z,11Z)/22:2(13Z,16Z)): Endoplasmic Reticulum Membrane <=> Mitochondrial membrane
PE(20:3(5Z,8Z,11Z)/22:4(7Z,10Z,13Z,16Z)): Mitochondrial Inner Membrane => Mitochondrial membrane
PE(20:3(5Z,8Z,11Z)/22:4(7Z,10Z,13Z,16Z)): Endoplasmic Reticulum Membrane => Mitochondrial membrane
PC(20:3(5Z,8Z,11Z)/22:4(7Z,10Z,13Z,16Z)): Endoplasmic Reticulum Membrane <=> Mitochondrial membrane
PE(20:3(5Z,8Z,11Z)/22:5(4Z,7Z,10Z,13Z,16Z)): Mitochondrial Inner Membrane => Mitochondrial membrane
PE(20:3(5Z,8Z,11Z)/22:5(4Z,7Z,10Z,13Z,16Z)): Endoplasmic Reticulum Membrane => Mitochondrial membrane
PC(20:3(5Z,8Z,11Z)/22:5(4Z,7Z,10Z,13Z,16Z)): Endoplasmic Reticulum Membrane <=> Mitochondrial membrane
PE(20:3(5Z,8Z,11Z)/22:5(7Z,10Z,13Z,16Z,19Z)): Mitochondrial Inner Membrane => Mitochondrial membrane
PE(20:3(5Z,8Z,11Z)/22:5(7Z,10Z,13Z,16Z,19Z)): Endoplasmic Reticulum Membrane => Mitochondrial membrane
PC(20:3(5Z,8Z,11Z)/22:5(7Z,10Z,13Z,16Z,19Z)): Endoplasmic Reticulum Membrane <=> Mitochondrial membrane
PE(20:3(5Z,8Z,11Z)/22:6(4Z,7Z,10Z,13Z,16Z,19Z)): Mitochondrial Inner Membrane => Mitochondrial membrane
PE(20:3(5Z,8Z,11Z)/22:6(4Z,7Z,10Z,13Z,16Z,19Z)): Endoplasmic Reticulum Membrane => Mitochondrial membrane
PC(20:3(5Z,8Z,11Z)/22:6(4Z,7Z,10Z,13Z,16Z,19Z)): Endoplasmic Reticulum Membrane <=> Mitochondrial membrane
PE(20:3(5Z,8Z,11Z)/24:0): Mitochondrial Inner Membrane => Mitochondrial membrane
PE(20:3(5Z,8Z,11Z)/24:0): Endoplasmic Reticulum Membrane => Mitochondrial membrane
PC(20:3(5Z,8Z,11Z)/24:0): Endoplasmic Reticulum Membrane <=> Mitochondrial membrane
PE(20:3(5Z,8Z,11Z)/24:1(15Z)): Mitochondrial Inner Membrane => Mitochondrial membrane
PE(20:3(5Z,8Z,11Z)/24:1(15Z)): Endoplasmic Reticulum Membrane => Mitochondrial membrane
PC(20:3(5Z,8Z,11Z)/24:1(15Z)): Endoplasmic Reticulum Membrane <=> Mitochondrial membrane
PE(20:3(8Z,11Z,14Z)/20:3(8Z,11Z,14Z)): Mitochondrial Inner Membrane => Mitochondrial membrane
PE(20:3(8Z,11Z,14Z)/20:3(8Z,11Z,14Z)): Endoplasmic Reticulum Membrane => Mitochondrial membrane
PC(20:3(8Z,11Z,14Z)/20:3(8Z,11Z,14Z)): Endoplasmic Reticulum Membrane <=> Mitochondrial membrane
PE(20:3(8Z,11Z,14Z)/20:4(5Z,8Z,11Z,14Z)): Mitochondrial Inner Membrane => Mitochondrial membrane
PE(20:3(8Z,11Z,14Z)/20:4(5Z,8Z,11Z,14Z)): Endoplasmic Reticulum Membrane => Mitochondrial membrane
PC(20:3(8Z,11Z,14Z)/20:4(5Z,8Z,11Z,14Z)): Endoplasmic Reticulum Membrane <=> Mitochondrial membrane
PE(20:3(8Z,11Z,14Z)/20:4(8Z,11Z,14Z,17Z)): Mitochondrial Inner Membrane => Mitochondrial membrane
PE(20:3(8Z,11Z,14Z)/20:4(8Z,11Z,14Z,17Z)): Endoplasmic Reticulum Membrane => Mitochondrial membrane
PC(20:3(8Z,11Z,14Z)/20:4(8Z,11Z,14Z,17Z)): Endoplasmic Reticulum Membrane <=> Mitochondrial membrane
PE(20:3(8Z,11Z,14Z)/20:5(5Z,8Z,11Z,14Z,17Z)): Mitochondrial Inner Membrane => Mitochondrial membrane
PE(20:3(8Z,11Z,14Z)/20:5(5Z,8Z,11Z,14Z,17Z)): Endoplasmic Reticulum Membrane => Mitochondrial membrane
PC(20:3(8Z,11Z,14Z)/20:5(5Z,8Z,11Z,14Z,17Z)): Endoplasmic Reticulum Membrane <=> Mitochondrial membrane
PE(20:3(8Z,11Z,14Z)/22:0): Mitochondrial Inner Membrane => Mitochondrial membrane
PE(20:3(8Z,11Z,14Z)/22:0): Endoplasmic Reticulum Membrane => Mitochondrial membrane
PC(20:3(8Z,11Z,14Z)/22:0): Endoplasmic Reticulum Membrane <=> Mitochondrial membrane
PE(20:3(8Z,11Z,14Z)/22:1(13Z)): Mitochondrial Inner Membrane => Mitochondrial membrane
PE(20:3(8Z,11Z,14Z)/22:1(13Z)): Endoplasmic Reticulum Membrane => Mitochondrial membrane